CASP6 (caspase 6, apoptosis-related cysteine peptidase)
Signalling relations curated in SPIKE. Organism: Homo sapiens.

Member of: Caspases, effector (family)
Upstream: TP53 activates (+) CASP6 by transcription regulation [MacLachlan 2002, PMID 12089322] [Riley 2008, PMID 18431400]
Upstream: CASP8 activates (+) CASP6 [Kruyt 2008, PMID 18329793]
Upstream: CASP3 activates (+) CASP6 by proteolytic processing [Guerrero 2008, PMID 17899380]
Upstream: TP73 activates (+) CASP6 by transcription regulation [Bitomsky 2009, PMID 19788416]
Downstream: CASP6 inhibits (-) NUMA1 by proteolytic processing [Lin 2007, PMID 17401638] [Hirata 1998, PMID 9463409]
Downstream: CASP6 inhibits (-) VIM by proteolytic processing [Byun 2001, PMID 11423904]
Downstream: CASP6 inhibits (-) LMNA by proteolytic processing [Takahashi 1996, PMID 8710882]
Downstream: CASP6 activates (+) HIPK2 by proteolytic processing [Gresko 2006, PMID 16601678] [Bitomsky 2009, PMID 19788416]
Interacts with: HSPD1 (IP) [PMID 16189514]; NUCB2 [PMID 18154733]; NUCB1 [PMID 18154733]; LMNB1 (IP) [PMID 16189514]; CHD3 (IP) [PMID 16169070]